EC 3.4.22.1: cathepsin B (BRENDA) (part 17 of 17)
Reaction: Hydrolysis of proteins with broad specificity for peptide bonds. Preferentially cleaves -Arg-Arg-/- bonds in small molecule substrates (thus differing from cathepsin L). In addition to being an endopeptidase, shows peptidyl-dipeptidase activity, liberating C-terminal dipeptides

Protein in Pandalus borealis: studied in [Aoki 2003]
Inhibitors (-) in Pandalus borealis: E-64 [Aoki 2003]; not inhibitory: Z-FY(tert-butyl)-CHN(2) [Aoki 2003]
Source tissue in Pandalus borealis: pancreas [Aoki 2003]
Post-translational modification in Pandalus borealis: proteolytic modification (preproenzyme of 328 amino acids, comprising a 15-residue signal peptide, a 60-residue propeptide and a 253-residue mature enzyme) [Aoki 2003]

Protein in Xenopus laevis: studied in [Alli 2012]
Substrates and products in Xenopus laevis: epithelial sodium channel alpha subunit + H2O -> ? (in vitro cleavage studies show that the full-length ENaC alpha subunit fusion protein is cleaved by active cathepsin B but not the full-length beta or gamma subunit fusion proteins) [Alli 2012]
Inhibitors (-) in Xenopus laevis: L-3-trans-(propylcarbamoyl)-oxirane-2-carbonyl-L-isoleucyl-L-proline (inhibition of cathepsin B decreases the number of active alpha ENaCs in 2F3 cells) [Alli 2012]
Temperature optimum in Xenopus laevis: 37 °C (assay at) [Alli 2012]
Names used in Xenopus laevis: cathepsin B [Alli 2012]

Protein in Mus musculus C57BL/6: C57BL/6 mice [Ha 2008, Hook 2009, Moles 2009, Ha 2010]
Natural substrates and products in Mus musculus C57BL/6: cathepsin B is involved in the trafficking of TNF-alpha-containing vesicles to the plasma membrane in macrophages [Ha 2008]; TNF-alpha + H2O -> ? (cathepsin B is required for optimal posttranslational processing of TNF-alpha in response to the bacterial cell wall component lipopolysacchrides) [Ha 2008]
Substrates and products in Mus musculus C57BL/6: TNF-alpha + H2O -> ? [Ha 2008]

Protein in Trypanosoma brucei: studied in [Abdulla 2008]
Natural substrates and products in Trypanosoma brucei: cathepsin B plays a key role in parasite infection, overview [Abdulla 2008]
Variants in Trypanosoma brucei: suppression of cathepsin B by doxycyclin-induced RNAi results in parasite clearance from the bloodstream and prevents a lethal infection in mice causing African trypanosomiasis, overview [Abdulla 2008]
Names used in Trypanosoma brucei: CatB [Abdulla 2008]

Protein in Trichinella spiralis: studied in [Yang 2018]
Cloning in Trichinella spiralis: expression in Escherichia coli [Yang 2018]
Application in Trichinella spiralis: medicine (the enzyme has good antigenicity, and elicits high protection in Trichinella-infected mice, especially in the intestinal stage, a key stage for controlling infection. Therefore, TsCPB2 might be a promising vaccine candidate for controlling trichinellosis) [Yang 2018]
Names used in Trichinella spiralis: TsCPB2 [Yang 2018]

Protein in Hordeum vulgare: F2E819 [Dhanavade 2016]
Substrates and products in Hordeum vulgare: Abeta peptide + H2O -> ? (the enzyme cleaves the Abeta peptide from the carboxylic end of Glu11) [Dhanavade 2016]
Application in Hordeum vulgare: medicine (three dimensional structure of cathepsin B from Hordeum vulgare is predicted by using a homology modeling technique. The sequence and structure analysis reveal that the active site residues of cathepsin B from Hordeum vulgare are exactly the same to human cathepsin B. Probable involvement in the cleavage of amyloid beta peptide. Hence, the structure of cathepsin B from Hordeum vulgare can be useful to study Abeta peptide degradation in detail at the atomic level. Thus, this study might be useful to understand amyloid beta peptide degradation as well as to design alternative strategies to control Alzheimer's disease) [Dhanavade 2016]

Protein in Caenorhabditis elegans: cpr-4 (P43508) [Peng 2017]
Function in Caenorhabditis elegans: metabolism (cathepsin B mediates radiation induced bystander effects. The enzyme seems to exert radiation induced bystander effects by acting through the insulin-like growth factor receptor DAF-2) [Peng 2017]
Names used in Caenorhabditis elegans: CPR-4 [Peng 2017]

Names used in unnamed organism: CPB Monocercomonoides sp. [Dacks 2008]
Organism in unnamed organism: Monocercomonoides sp. [Dacks 2008]

Protein in Trypanosoma brucei 90-13: studied in [Abdulla 2008]
Natural substrates and products in Trypanosoma brucei 90-13: cathepsin B plays a key role in parasite infection, overview [Abdulla 2008]

Protein in Mus musculus BALB/c: Balb/c mice [Lemaire 2009]
Substrates and products in Mus musculus BALB/c: N-benzyloxycarbonyl-Arg-Arg-4-methylcoumarin 7-amide + H2O -> N-benzyloxycarbonyl-Arg-Arg + 7-amino-4-methylcoumarin [Lemaire 2009]

Protein in Mus musculus C57/Bl: C57/Bl mice [Terada 2010]

Protein in Mus musculus C57/BL6J: C57BL/6J mice [Johnson 2009]

Protein in Trichinella spiralis ISS 533: studied in [Yang 2018]

References:
[Aoki 2003] Aoki, H.; Ahsan, M.N.; Watabe, S. Molecular cloning and characterization of cathepsin B from the hepatopancreas of northern shrimp Pandalus borealis (2003), Comp. Biochem. Physiol. B, 134, 681-694.
[Dacks 2008] Dacks, J.B.; Kuru, T.; Liapounova, N.A.; Gedamu, L. Phylogenetic and primary sequence characterization of cathepsin B cysteine proteases from the oxymonad flagellate Monocercomonoides (2008), J. Eukaryot. Microbiol., 55, 9-17.
[Ha 2008] Ha, S.D.; Martins, A.; Khazaie, K.; Han, J.; Chan, B.M.; Kim, S.O. Cathepsin B is involved in the trafficking of TNF-alpha-containing vesicles to the plasma membrane in macrophages (2008), J. Immunol., 181, 690-697.
[Abdulla 2008] Abdulla, M.H.; OBrien, T.; Mackey, Z.B.; Sajid, M.; Grab, D.J.; McKerrow, J.H. RNA interference of Trypanosoma brucei cathepsin B and L affects disease progression in a mouse model (2008), PLoS Negl. Trop. Dis., 2, e298.
[Hook 2009] Hook, V.Y.; Kindy, M.; Reinheckel, T.; Peters, C.; Hook, G. Genetic cathepsin B deficiency reduces beta-amyloid in transgenic mice expressing human wild-type amyloid precursor protein (2009), Biochem. Biophys. Res. Commun., 386, 284-288.
[Terada 2010] Terada, K.; Yamada, J.; Hayashi, Y.; Wu, Z.; Uchiyama, Y.; Peters, C.; Nakanishi, H. Involvement of cathepsin B in the processing and secretion of interleukin-1beta in chromogranin A-stimulated microglia (2010), Glia, 58, 114-124.
[Moles 2009] Moles, A.; Tarrats, N.; Fernandez-Checa, J.C.; Mari, M. Cathepsins B and D drive hepatic stellate cell proliferation and promote their fibrogenic potential (2009), Hepatology, 49, 1297-1307.
[Ha 2010] Ha, S.D.; Ham, B.; Mogridge, J.; Saftig, P.; Lin, S.; Kim, S.O. Cathepsin B-mediated autophagy flux facilitates the anthrax toxin receptor 2-mediated delivery of anthrax lethal factor into the cytoplasm (2010), J. Biol. Chem., 285, 2120-2129.
[Johnson 2009] Johnson, E.M.; Doyle, J.D.; Wetzel, J.D.; McClung, R.P.; Katunuma, N.; Chappell, J.D.; Washington, M.K.; Dermody, T.S. Genetic and pharmacologic alteration of cathepsin expression influences reovirus pathogenesis (2009), J. Virol., 83, 9630-9640.
[Lemaire 2009] Lemaire, G.; Guittet, O.; Vesin, M.; Lepoivre, M.; Cottet, M. Glutathione depletion reveals impairment of antigen processing and inhibition of cathepsin activity by nitric oxide in antigen-presenting cells (2009), Mol. Immunol., 46, 1100-1108.
[Alli 2012] Alli, A.A.; Song, J.Z.; Al-Khalili, O.; Bao, H.F.; Ma, H.P.; Alli, A.A.; Eaton, D.C. Cathepsin B is secreted apically from Xenopus 2F3 cells and cleaves the epithelial sodium channel (ENaC) to increase its activity (2012), J. Biol. Chem., 287, 30073-30083.
[Dhanavade 2016] Dhanavade, M.J.; Parulekar, R.S.; Kamble, S.A.; Sonawane, K.D. Molecular modeling approach to explore the role of cathepsin B from Hordeum vulgare in the degradation of Abeta peptides (2016), Mol. Biosyst., 12, 162-168 .
[Peng 2017] Peng, Y.; Zhang, M.; Zheng, L.; Liang, Q.; Li, H.; Chen, J.T.; Guo, H.; Yoshina, S.; Chen, Y.Z.; Zhao, X.; Wu, X.; Liu, B.; Mitani, S.; Yu, J.S.; Xue, D. Cysteine protease cathepsin B mediates radiation-induced bystander effects (2017), Nature, 547, 458-462 .
[Yang 2018] Yang, Z.; Li, W.; Yang, Z.; Pan, A.; Liao, W.; Zhou, X. A novel antigenic cathepsin B protease induces protective immunity in Trichinella-infected mice (2018), Vaccine, 36, 248-255 .